Relations of Homo sapiens STMN4 in Comparative Toxicogenomics Database, through Pathway Commons

STMN4 is affected by 15-acetyldeoxynivalenol [PMID 23792671]; 5-aza-2'-deoxycytidine [PMID 23300844]; N(alpha)-methyl-L-tryptophan [PMID 31054353]; N-Nitrosopyrrolidine [PMID 32234424]; acrylamide [PMID 28959563, 32763439]; aflatoxin B1 [PMID 22100608]; amphotericin B [PMID 28534445]; arsenite(3-) [PMID 23974009]; benzo[a]pyrene [PMID 27901495, 32234424]; bis(2-ethylhexyl) phthalate [PMID 31163220]; butanal [PMID 26079696]; cadmium dichloride [PMID 21457566]; cisplatin [PMID 23300844]; entinostat [PMID 27188386]; methylmercury chloride [PMID 34089799]; niclosamide [PMID 36318118]; valproic acid [PMID 23179753, 25192806, 25979313, 28001369].